Reactions and enzymes of one metabolic pathway
- glucose-6-phosphate dehydrogenase [NAD(P)+] (EC 1.1.1.363) [Homo sapiens H6PD; Mus musculus H6pd]; glucose 1-dehydrogenase [NAD(P)+] (EC 1.1.1.47) [Homo sapiens H6PD; Mus musculus H6pd; Escherichia coli K-12 ygfF; Bacillus subtilis subsp. subtilis str. 168 ycdF, gdh]; glucose-6-phosphate dehydrogenase (NADP+) (EC 1.1.1.49) [Homo sapiens G6PD; Mus musculus G6pdx, G6pd2; Saccharomyces cerevisiae S288C ZWF1; Escherichia coli K-12 zwf; Arabidopsis thaliana G6PD1, G6PD2, G6PD3, G6PD5, G6PD6; Bacillus subtilis subsp. subtilis str. 168 zwf]: D-glucose 6-phosphate + NADP+ = 6-phospho-D-glucono-1,5-lactone + NADPH + H+
   note: natural substrates
   ids: KEGG R00835; MetaCyc GLU6PDEHYDROG-RXN,RXN-14819; SABIO-RK 1176,6509; BRENDA BR29312
- 6-phosphogluconolactonase (EC 3.1.1.31) [Homo sapiens PGLS, H6PD; Mus musculus Pgls, H6pd; Saccharomyces cerevisiae S288C SOL3, SOL4; Escherichia coli K-12 pgl; Arabidopsis thaliana PGL1, PGL2, PGL3, PGL4, PGL5; Bacillus subtilis subsp. subtilis str. 168 pgl]: 6-phospho-D-glucono-1,5-lactone + H2O = 6-phospho-D-gluconate
   note: natural substrates
   ids: KEGG R02035; MetaCyc 6PGLUCONOLACT-RXN; SABIO-RK 109; BRENDA BR10654
Gene names in square brackets are Swiss-Prot proteins with that EC number.

Pathway: superpathway of glycolysis and the Entner-Doudoroff pathway (MetaCyc pathway; reactions matched in BKMS-react)